Pathway: L-arginine biosynthesis
Organism: Herminiimonas arsenicoxydans

Class: Amino-acid biosynthesis

Sub-pathway: L-arginine from L-ornithine and carbamoyl phosphate
Step 1 of 3: Ornithine carbamoyltransferase, gene argF (HEAR0872), UniProt A4G3H2, EC 2.1.3.3
  carbamoyl phosphate + L-ornithine = L-citrulline + phosphate + H(+) [RHEA:19513]
  Location: Cytoplasm
  Function: Reversibly catalyzes the transfer of the carbamoyl group from carbamoyl phosphate (CP) to the N(epsilon) atom of ornithine (ORN) to produce L-citrulline.
  Evidence for the pathway: by sequence model
Step 2 of 3: Argininosuccinate synthase, gene argG (HEAR0871), UniProt A4G3H1, EC 6.3.4.5
  L-citrulline + L-aspartate + ATP = 2-(N(omega)-L-arginino)succinate + AMP + diphosphate + H(+) [RHEA:10932]
  Location: Cytoplasm
  Evidence for the pathway: by sequence model
Step 3 of 3: Argininosuccinate lyase, gene argH (HEAR1003), UniProt A4G3U8, EC 4.3.2.1
  2-(N(omega)-L-arginino)succinate = fumarate + L-arginine [RHEA:24020]
  Location: Cytoplasm
  Evidence for the pathway: by sequence model

Sub-pathway: N(2)-acetyl-L-ornithine from L-glutamate
Step 2 of 4: Acetylglutamate kinase, gene argB (HEAR2988), UniProt A4G9B1, EC 2.7.2.8
  N-acetyl-L-glutamate + ATP = N-acetyl-L-glutamyl 5-phosphate + ADP [RHEA:14629]
  Location: Cytoplasm
  Function: Catalyzes the ATP-dependent phosphorylation of N-acetyl-L-glutamate.
  Evidence for the pathway: by sequence model
Step 3 of 4: N-acetyl-gamma-glutamyl-phosphate reductase, gene argC (HEAR0242), UniProt A4G1T4, EC 1.2.1.38
  N-acetyl-L-glutamate 5-semialdehyde + phosphate + NADP(+) = N-acetyl-L-glutamyl 5-phosphate + NADPH + H(+) [RHEA:21588]
  Location: Cytoplasm
  Evidence for the pathway: by sequence model
